Possible Homo sapiens genes, matched automatically to the figure's text: TRAF2, CAD, FADD, HTRA2, ATM, ME1, TEP1, MAFK, TAB2, IRAK4, CD4
Possible Mus musculus genes, matched automatically to the figure's text: Traf2, Cad, da, Fadd, Tht, Htra2, Atm, Me1, Melc, Tep1, Mafk, Tab2, Irak4, nd, Cd4, Traf6, Traf3

Caption: Toll-like receptor 4 (TLR4)-KO aggravates dextran sulfate sodium (DSS)-induced intestinal damage by attenuating TLR signaling pathways and enhancing the apoptosis pathway. (A) Map of apoptosis signaling pathway; (B) map of Toll-like receptor signaling pathway.
Paper: Toll-like receptor 4 (TLR4) deficiency aggravates dextran sulfate sodium (DSS)-induced intestinal injury by down-regulating IL6, CCL2 and CSF3. Yun-Jie Shi, et al. Ann Transl Med. 2019 Dec;7(23):713. PMC6989995, F2
Pathway figure: Toll-like receptor 4 (TLR4)-KO aggravates dextran sulfate sodium (DSS)-induced intestinal damage by attenuating TLR signaling pathways and enhancing the apoptosis pathway
